Possible Homo sapiens genes, matched automatically to the figure's text: COQ2, COQ3, COQ6, TH, COQ7, COQ5

Caption: Pathway for CoQ biosynthesis in eukaryotes. Proteins involved in the biosynthetic pathway of CoQ are named as COQs (in capital letters). The isoprenyl tail proceeds from the mevalonate pathway and takes part in extramitochondrial membranes. COQ1 is the last enzyme of the pathway and defines the numbers (n) of isoprene units in the polyprenyl tail which is 6 for S. cerevisiae, 8 for E. coli, 9 in C. elegans, and 10 in humans. The redox-active head of CoQ (pHB, para-hydroxybenzoate) is synthesized from tyrosine in the cytosol and linked to the polyprenylated tail by COQ2 in mitochondria. The rest of the proteins are located inside this organelle and are responsible for modifications in the redox-active head of CoQ. COQ6 and COQ7 are hydroxylases, COQ3 and COQ5 are methylases, COQ4, COQ8, COQ9, and COQ10 are proteins with unknown function. DMQ (2-polyprenyl-3-methyl-6-metoxy-1,4-benzoquinol) is an intermediate compound of the biosynthetic pathway that is accumulated without the presence of an active COQ7 hydroxylase. CoQ is finally synthesized as ubiquinol (the reduced form of CoQ).
Paper: Invertebrate Models for Coenzyme Q10 Deficiency. Daniel J.M. Fernández-Ayala, et al. Mol Syndromol. 2014 Jul;5(3-4):170-179. PMC4112529, F1
Pathway figure: Pathway for CoQ biosynthesis in eukaryotes
